Relations of Homo sapiens 2-methoxy-17beta-estradiol in Comparative Toxicogenomics Database, through Pathway Commons

2-methoxy-17beta-estradiol is used to produce 2-methoxyestrone.